Reaction: (-)-5-Oxo-1,2-campholide <=> [(1R)-2,2,3-Trimethyl-5-oxocyclopent-3-enyl]acetate
KEGG reaction R13091

[Equation]
(-)-5-Oxo-1,2-campholide <=> [(1R)-2,2,3-Trimethyl-5-oxocyclopent-3-enyl]acetate

[Compounds]
* [(1R)-2,2,3-Trimethyl-5-oxocyclopent-3-enyl]acetate (C20271, C10H14O3)
* (-)-5-Oxo-1,2-campholide (C21930)

[Substrate-product pairs]
* [(1R)-2,2,3-Trimethyl-5-oxocyclopent-3-enyl]acetate / (-)-5-Oxo-1,2-campholide (RC02996)

[Pathways]
* Pinene, camphor and geraniol degradation (map00907)
* Microbial metabolism in diverse environments (map01120)

[Comment]
* spontaneous
